Mecasermin rinfabate (USAN/INN)
KEGG drug D04870
Also called: Iplex (TN)

Properties
* Formula: C1231H1967N371O384S20
* Exact mass: 28731.0209
* Mol weight: 28749.40
* Type: Peptide
* Sequence: (IGF-I) GPETLCGAEL VDALQFVCGD RGFYFNKPTG YGSSSRRAPQ TGIVDECCFR SCDLRRLEMY CAPLKPAKSA (IGFBP-3) GASSAGLGPV VRCEPCDARA LAQCAPPPAV CAELVREPGC GCCLTCALSE GQPCGIYTER CGSGLRCQPS PDEARPLQAL LDGRGLCVNA SAVSRLRAYL LPAPPAPGNA SESEEDRSAG SVESPSVSST HRVSDPKFHP LHSKIIIIKK GHAKDSQRYK VDYESQSTDT QNFSSESKRE TEYGPCRREM EDTLNHLKFL NVLSPRGVHI PNCDKKGFYK KKQCRPSKGR KRGFCWCVDK YGQPLPGYTT KGKEDVHCYS MQSK

Efficacy
* Antidiabetic, Insulin-like growth factor receptor agonist

Targets
* IGF1R (CD221)
* GHR

Pathways of the targets
* PI3K-Akt signaling pathway (hsa04151)

Classification
* Anatomical Therapeutic Chemical (ATC) classification > H SYSTEMIC HORMONAL PREPARATIONS, EXCL. SEX HORMONES AND INSULINS > H01 PITUITARY AND HYPOTHALAMIC HORMONES AND ANALOGUES > H01A ANTERIOR PITUITARY LOBE HORMONES AND ANALOGUES > H01AC Somatropin and somatropin agonists > H01AC05 Mecasermin rinfabate
* Target-based classification of drugs > Protein kinases > Receptor tyrosine kinases (RTK) > INSR family > IGF1R (CD221)
* Target-based classification of drugs > Cytokines and receptors > Cytokine receptors > CSF and other factor receptors > GHR
* New drug approvals in the USA [br08319.html] > New molecular entities and new therapeutic biological products
* New drug approvals in the USA, Europe and Japan [br08328.html] > Approval dates by FDA, EMA and PMDA

Comment
* ATC code: H01AC05
* Chemical structure group: DG01359
* Product (DG01359): D03297<JP/US>

Cross-references
* CAS: 478166-15-3
* PubChem: 47206641
